Targeting prohibitins at the cell surface prevents Th17‐mediated autoimmunity
Targeting prohibitins at the cell surface prevents Th17‐mediated autoimmunity. Ulrike Buehler, et al. EMBO J. 2018 Aug 15;37(16):e99429. PMC6092617, F7

PHB1/2 complex is highly surface expressed in Th17 cells which contributed to CRAF‐MAPK activation. Activation of this pathway contributes to the fine balance between inhibition of FOXP3 or expression of RORγt. Targeting surface‐exposed PHB1/2 with Vi polysaccharide led to inhibition of CRAF activation which in turn shifts the balance towards FOXP3‐expressing Tregs and inhibits production of Th17‐associated pathogenic factors.

Possible Homo sapiens genes, matched automatically to the figure's text: PHB2, PHB1, FOXP3, IL17A
Possible Mus musculus genes, matched automatically to the figure's text: Phb2, Phb1, ras, Foxp3, Il17a, Il17f
